Organism: Homo sapiens

Ligands in cell-cell communication lists:
- ATP1A3 (Sodium/potassium-transporting ATPase subunit alpha-3): listed by Baccin 2019 (via LIANA); most lists have ligand and receptor the other way round
- LRP4 (Low-density lipoprotein receptor-related protein 4): listed by Baccin 2019 (via LIANA); most lists have ligand and receptor the other way round
- NCAM1 (Neural cell adhesion molecule 1): listed by CellPhoneDB v5; Signaling by Leucine-Rich Repeat Transmembrane Neuronal Protein; ligand-receptor

Receptor: AGRN
Protein name: Agrin